Tobramycin Drug Metabolism Action Pathway (SMP0143128, PW144796)

Organism: Homo sapiens
Category: Metabolite Pathway / Drug Action

Compounds and other labels in the diagram:
Tobramycin